MNXR133497: reaction in the MetaNetX namespace

Reaction: Fructosyl propylamine + O2 = D-glucosone + H2O2 + propylamine
Not balanced or not checked.
Compounds:
- Fructosyl propylamine (MNXM167749; sabiorkM:22913), C9H19NO5, charge 0, SMILES CCCNC1(CO)O[C@H](CO)[C@@H](O)[C@@H]1O
- O2 (MNXM735438; chebi:15379), O2, charge 0, SMILES O=O
- D-glucosone (MNXM7244; chebi:52417), C6H10O6, charge 0, SMILES O=CC(=O)[C@@H](O)[C@H](O)[C@H](O)CO
- H2O2 (MNXM732620; chebi:16240), H2O2, charge 0, SMILES [H]OO[H]
- propylamine (MNXM78246; chebi:566825), C3H10N, charge 1, SMILES CCC[NH3+]
EC numbers: 1.5.3

The same reaction in each source database:
- SABIO-RK 7815: O2 + Fructosyl propylamine = H2O2 + Propylamine + Glucosone
